Relations of Homo sapiens ZNF181 in Comparative Toxicogenomics Database, through Pathway Commons
Gene-to-gene relations here were derived automatically, often by joining two papers through a shared chemical. They need not mean that one gene acts on the other.

ZNF181 has its state changed by CXCL8 [PMID 25435355, 28238931]; HSPA1A [PMID 25435355, 31730894].
ZNF181 is affected by Delta(9)-tetrahydrocannabinol [PMID 29691375]; Resveratrol [PMID 23557933]; benzo[a]pyrene [PMID 25435355]; butanal [PMID 26079696]; cisplatin [PMID 27594783]; folic acid [PMID 21867686]; iron dichloride [PMID 35984750]; tunicamycin [PMID 29453283]; urethane [PMID 28818685].